sabeluzole
Homo sapiens, Comparative Toxicogenomics Database, MeSH C055163

Interactions in context:
- CYP2D6 protein results in increased metabolism of sabeluzole (PMID 11259989)

Effects on cell and tissue processes:
- sabeluzole inhibits the reaction [[Doxorubicin co-treated with Tretinoin] results in increased cell death], in Cell Line, Tumor (PMID 9131769)
- sabeluzole inhibits the reaction [[NGF protein co-treated with Bucladesine co-treated with Butyric Acid co-treated with Gangliosides] results in increased cell death], in Neural Crest, Cell Line, Tumor (PMID 8832632)
- sabeluzole results in increased learning (PMID 3126527, 3146765)
- sabeluzole results in increased memory (PMID 3126527, 3131798, 3146765)
- sabeluzole affects neuron projection development, in Neural Crest, Cell Line, Tumor (PMID 8832632)
- sabeluzole affects tubulin complex assembly, in Neural Crest, Cell Line, Tumor (PMID 8832632)
